Reaction: H(+) + ATP + [Isocitrate dehydrogenase (NADP+)] = ADP + [Isocitrate dehydrogenase (NADP+)] phosphate
Mass and charge balanced.
Compounds:
- H(+) (MNXM1; mnx:PROTON), H, charge 1, SMILES [H+]
- ATP (MNXM3; chebi:30616), C10H12N5O13P3, charge -4, SMILES NC1=NC=NC2=C1N=CN2[C@@H]1O[C@H](COP(=O)([O-])OP(=O)([O-])OP(=O)([O-])[O-])[C@@H](O)[C@H]1O
- [Isocitrate dehydrogenase (NADP+)] (MNXM96158; keggC:C04125), C4H6N2O3*2, charge 0, SMILES [*]NC(=O)[C@H](CO)NC([*])=O
- ADP (MNXM40333; chebi:456216), C10H12N5O10P2, charge -3, SMILES NC1=NC=NC2=C1N=CN2[C@@H]1O[C@H](COP(=O)([O-])OP(=O)([O-])[O-])[C@@H](O)[C@H]1O
- [Isocitrate dehydrogenase (NADP+)] phosphate (MNXM93063; keggC:C04564), C4H7N2O6P*2, charge 0, SMILES [*]NC(=O)[C@H](COP(=O)(O)O)NC([*])=O

The same reaction in each source database:
- KEGG: ATP + [Isocitrate dehydrogenase (NADP+)] <=> ADP + [Isocitrate dehydrogenase (NADP+)] phosphate
- SABIO-RK: ATP + [Isocitrate dehydrogenase (NADP+)] = ADP + [Isocitrate dehydrogenase (NADP+)] phosphate
- ModelSEED: ATP + [Isocitrate dehydrogenase (NADP+)] = ADP + H+ + [Isocitrate dehydrogenase (NADP+)] phosphate

Names: ATP:[isocitrate dehydrogenase (NADP+)] phosphotransferase; R04401; [isocitrate dehydrogenase (NADP(+))] kinase
EC numbers: 2.7.11.5 ([isocitrate dehydrogenase (NADP(+))] kinase)
Source identifiers: KEGG R04401, SABIO-RK 4093, ModelSEED rxn06680
MetaNetX MNXR108870
